UDP-N-acetyl-alpha-D-glucosamine biosynthesis in Methanococcus vannielii (strain ATCC 35089 / DSM 1224 / JCM 13029 / OCM 148 / SB)

Class: Nucleotide-sugar biosynthesis

Sub-pathway: N-acetyl-alpha-D-glucosamine 1-phosphate from alpha-D-glucosamine 6-phosphate (route II)
Step 2 of 2: Bifunctional protein GlmU, gene Mevan_0399, UniProt A6UP85, EC 2.7.7.23, 2.3.1.157
  N-acetyl-alpha-D-glucosamine 1-phosphate + UTP + H(+) = UDP-N-acetyl-alpha-D-glucosamine + diphosphate [RHEA:13509]
  alpha-D-glucosamine 1-phosphate + acetyl-CoA = N-acetyl-alpha-D-glucosamine 1-phosphate + CoA + H(+) [RHEA:13725]
  Function: Catalyzes the last two sequential reactions in the de novo biosynthetic pathway for UDP-N-acetyl-glucosamine (UDP-GlcNAc). Responsible for the acetylation of GlcN-1-P to GlcNAc-1-P, and for the uridyl transfer from UTP to GlcNAc-1-P, to produce UDP-GlcNAc and pyrophosphate (By similarity).

Sub-pathway: UDP-N-acetyl-alpha-D-glucosamine from N-acetyl-alpha-D-glucosamine 1-phosphate
Step 1 of 1: Bifunctional protein GlmU, gene Mevan_0399, UniProt A6UP85, EC 2.7.7.23, 2.3.1.157
  N-acetyl-alpha-D-glucosamine 1-phosphate + UTP + H(+) = UDP-N-acetyl-alpha-D-glucosamine + diphosphate [RHEA:13509]
  alpha-D-glucosamine 1-phosphate + acetyl-CoA = N-acetyl-alpha-D-glucosamine 1-phosphate + CoA + H(+) [RHEA:13725]
